EC 3.1.2.20: acyl-CoA hydrolase

Class: Hydrolases (EC 3.-.-.-) > Acting on ester bonds (EC 3.1.-.-) > Thiolester hydrolases (EC 3.1.2.-)
Reaction catalysed:
- a fatty acyl-CoA + H2O = a fatty acid + CoA + H(+)
Rhea reactions: a fatty acyl-CoA + H2O = a fatty acid + CoA + H(+) (RHEA:16781)
Comments:
- Broad specificity for medium- to long-chain acyl-CoA.
- Insensitive to NAD(+) (cf. EC 3.1.2.19).
Pathways recorded on its proteins:
- Lipid metabolism; fatty acid metabolism (2)

Swiss-Prot proteins (11 in 9 organisms):
- Arabidopsis thaliana (Mouse-ear cress): CNTE1 (Q5FYU1), ACH2 (F4HU51)
- Escherichia coli (strain K12): tesB (P0AGG2), yigI (P0ADP2)
- Escherichia coli O157:H7: tesB (P0AGG3)
- Escherichia coli O6:H1 (strain CFT073 / ATCC 700928 / UPEC): yigI (P0ADP3)
- Haemophilus influenzae (strain ATCC 51907 / DSM 11121 / KW20 / Rd): tesB (P44498)
- Saccharomyces cerevisiae (strain ATCC 204508 / S288c) (Baker's yeast): ATF1 (P40353)
- Salmonella typhi: yigI (P0A1U1)
- Salmonella typhimurium (strain LT2 / SGSC1412 / ATCC 700720): yigI (P0A1U0)
- Shigella flexneri: yigI (P0ADP4)
